Pathway figure: Neuregulin-1, a potential therapeutic target for cardiac repair
Paper: Neuregulin-1, a potential therapeutic target for cardiac repair. Yan Wang, et al. Front Pharmacol. 2022;13:945206. PMC9471952, F2
Automatic matches of the figure's words to Homo sapiens gene names (unchecked): ERBB3, ERBB4, GSK3B, CTNNB1, AREG, EGFR, NRG1, ERBB2, MST1, NLRP3

Caption: NRG1 related pathways and roles in cardiovascular: NRG1 mediated by ErbB4 regulates cell proliferation and hypertrophic growth by coordinating the Hippo pathway, and regulates apoptosis and proliferation, oxidative stress, cell autophagy and other physiopathological processes by the P13K/AKT pathway. NRG1 mediated by ErbB4 regulates cellular inflammatory response and vascular proliferation by coordinating the ERK/MAPK pathway, and the Wnt pathway is involved in regulating cardiac and vascular neogenesis. Meanwhile, the interaction between signaling pathways makes each physiopathological process intricate and complex, increasing with each other and participating in NRG1 to regulate the development of cardiovascular diseases.
